ELO2, fatty acid elongase ELO2 (Saccharomyces cerevisiae S288c)
============================================================

Lipid-related gene in the LIPID MAPS Proteome Database (LMP007245). Gene ID 850400. UniProt P25358.

Synonyms: FEN1; GNS1; VBM2
Alternate names: fatty acid elongase ELO2
EC Number: 2.3.1.199
Catalytic Activity: A very-long-chain acyl-CoA + malonyl-CoA = CoA + a very-long-chain 3-oxoacyl-CoA + CO(2). {ECO:0000269 PubMed:12684876}.
Function: Component of a microsomal membrane-bound long-chain fatty acid elongation system, which produces the 20-26-carbon very long-chain fatty acids (VLCFA) from long-chain fatty acid precursors and is involved ceramide and inositol sphingolipid biosynthesis. Component of elongase II, which elongates 16-18 carbon fatty acyl-CoAs such as palmitoyl-CoA and stearoyl-CoA to 20-22-carbon fatty acids by incorporation of malonyl-CoA (PubMed:9211877, PubMed:12684876). Involved in the synthesis of 1,3-beta-glucan (PubMed:7768822). {ECO:0000269 PubMed:12684876, ECO:0000269 PubMed:7768822, ECO:0000269 PubMed:9211877}.
Similarity: Belongs to the ELO family. {ECO:0000305}.
Subcellular Location: Endoplasmic reticulum membrane {ECO:0000269 PubMed:14562095, ECO:0000269 PubMed:9832547}; Multi- pass membrane protein {ECO:0000255}.
KEGG pathways: Biosynthesis of unsaturated fatty acids; Fatty acid elongation
Reactome pathways: Linoleic acid (LA) metabolism
GO function: fatty acid elongase activity (IMP)
GO process: fatty acid elongation (IMP); sphingolipid biosynthetic process (IMP); vesicle-mediated transport (IMP)
GO component: endoplasmic reticulum (IDA); integral component of membrane (IEA)
Domains: ELO family